# RSc1790 regulon

Organism: Ralstonia metallidurans CH34
Source: RegPrecise 3
Regulator type: Transcription factor
Regulation mode: repressor
Size: 6 genes in 1 operons
Method: comparative genomics reconstruction; positions are relative to the first gene's start codon

Regulated operons:
- RSc1790-RSc1791-RSc1792-RSc1793-RSc1794-RSc1795. Site: CAATGAAAACGTTTTCATCG at -52 (score 6.7). Genes: RSc1790 (Rmet_4839): Predicted sugar utilization transcriptional regulator, LacI family; RSc1791 (Rmet_4840): Predicted sugar ABC transporter, substrate-binding protein; RSc1792 (Rmet_4841): Predicted sugar ABC transporter, permease protein 1; RSc1793 (Rmet_4842): Predicted sugar ABC transporter, permease protein 2; RSc1794 (Rmet_4843): Predicted sugar ABC transporter, ATP-binding protein; RSc1795 (Rmet_4844): 3',5'-cyclic-nucleotide phosphodiesterase (EC 3.1.4.17).

Biological process: Sugar utilization
Regulator family: LacI
Regulator locus tag: Rmet_4839
Regulog: RSc1790 - Ralstonia
